Challenging macrophages with PAMPs such as LPS stimulates synthesis of pro-IL-1B and pro-IL-18
Purinergic signaling in inflammatory cells: P2 receptor expression, functional effects, and modulation of inflammatory responses. Fenila Jacob, et al. Purinergic Signal. 2013 Sep;9(3):285-306. PMC3757148, Fig. 2

a Challenging macrophages with PAMPs such as LPS stimulates synthesis of pro-IL-1β and pro-IL-18. Secretion of the active cytokines requires a secondary signal that is provided by ATP through P2X7 ligation [–], yielding the conversion of pro-IL-1β into active IL-1β by NLRP3 inflammasome activated caspase-1 enzymatic cleavage []. The activation process of caspase-1 is initiated via P2X7-mediated cytosolic K+ outflow [, ], or alternatively via the activation of ROS [, , ]. Also the pro-IL-1β and pro-IL-18 can be released via a distinct caspase-1 independent pathway which is blocked by glycine []. Prolonged stimulation with ATP also leads to caspase-1 dependent, but IL-1β and IL-18 cytokine processing independent cell death in macrophages [, , ]. b P2X7 receptor activation has also been shown to signal caspase-1 and IL-1β/IL-18 independent release of cathepsins [, ], PGE2 [], phosphatidylserine [], and MMP-9 [], all of which are implicated in cellular processes that play a defined role in inflammation. ATP is also reported to act as a long-range “find me” signal (chemoattractant) to recruit monocytes and macrophages []. c The role of ATP as “real” direct chemoattractant for macrophages is however controversial; the purinergic system can also act as an indirect chemoattractant that navigates macrophages in a gradient of the “real” chemoattractant C5a via autocrine release of ATP induced by the C5a receptor (C5aR), yielding an amplification in the gradient sensing via an orientated generation of lamellipodial membrane protrusions involving P2Y2 and P2Y12 receptors to furthermore induce an indirect effect of chemotaxis and the promotion of phagocytosis [, ]. Enhanced phagocytic effect in macrophages by purinergic stimuli can also involve the ligation of P2X1 or P2X3 receptors []. DAMP damage-associated molecular patterns, LPS lipopolysaccharide, MMP-9 matrix metalloproteinase-9, PAMP pathogen-associated molecular patterns, TLR toll-like receptor, PGE2 prostaglandin E2. Values between brackets in the figurerepresent reference numbers
